Compound: Amitriptyline
KEGG compound C06824

## Properties
- Formula: C20H23N
- Exact mass: 277.1831
- Mol weight: 277.40

## Comment
- Same as: D07448

## Cross-references
- CAS: 50-48-6
- PubChem: 9042
- ChEBI: 2666
- PDB-CCD: TP0[PDBj]
- NIKKAJI: J4.103C
